Caption: Hierarchical thermodynamic linkage analysis is used to study ion channel gating. (A) A unified thermodynamic linkage cycle for assessing the magnitude and sign of interaction between any X and Y protein (P) components. The cycle comprises four protein states, one in which no changes occurred in components X and Y (PXY), two states in which one of the components has undergone a change (PXY and PXY), and a fourth state in which changes occurred in both components (PXY). ΔG1 and ΔG2 correspond to the free-energy changes for a change in component X to occur, in the absence and presence of a change in the second Y component, respectively. The nonadditive component of the two changes, as given by ΔG1 − ΔG2 (=Δ2GXY), determines the magnitude and sign of the interaction between the X and Y components. (B) An obligatory (subunit) channel gating scheme characteristic of the Shaker Kv channel. In this scheme, only after all four voltage sensors undergo two transitions (K1(V) and K2(V)) does late concerted pore opening (L) occur. C and O denote the closed and open states, respectively. (C) Combination of sequential mutant interaction cycles to evaluate changes in the interaction free energy between the XY residue pair along the gating pathway described in B. In each cycle, the different wild-type (wt) and mutant (m) chemical equilibrium constants are indicated above the appropriate channel protein. In the left cycle, Δ2GXY(C1→C2) denotes the interaction energy between the XY residue pair in the C2 channel state relative to the C1 state and is calculated according to −RTln((K1wtK1m1m2)/(K1m1K1m2)). The other residue interaction energies are calculated in a similar manner. In all schemes, arrows represent equilibrium between the states connected.
Paper: Using hierarchical thermodynamic linkage analysis to study ion channel gating. Tzilhav Shem-Ad, et al. J Gen Physiol. 2013 Apr;141(4):507-510. PMC3607830, F1
Pathway figure: Hierarchical thermodynamic linkage analysis is used to study ion channel gating
